LINC02381 (Homo sapiens): relations recorded in Comparative Toxicogenomics Database

LINC02381 is affected by Lactic Acid [PMID 30851411]; O-methyleugenol [PMID 32234424]; aristolochic acid A [PMID 33212167]; benzo[a]pyrene [PMID 27901495]; testosterone [PMID 33359661]; triclosan [PMID 30510588]; valproic acid [PMID 29154799].